Mir654 (MGI:MGI:3718556)
Organism: Mus musculus
Type: Gene Ontology causal activity model

Annotated activities:
- Mir654 acts causally upstream of or within cellular response to phenylalanine [expression pattern: PMID 26822703]